Insights into pandemic respiratory viruses: manipulation of the antiviral interferon response by SARS-CoV-2 and influenza A virus
Insights into pandemic respiratory viruses: manipulation of the antiviral interferon response by SARS-CoV-2 and influenza A virus. GuanQun Liu, et al. Curr Opin Immunol. 2022 Oct;78:102252-102252. PMC9472579, F1

Induction and antagonism of type-I/-III IFN responses by SARS-CoV-2 and IAV. Type-I/-III IFN induction by SARS-CoV-2 relies primarily on MDA5, which senses long dsRNA species. MDA5 then undergoes a series of PTMs, including ISGylation in its caspase activation and recruitment domains (CARDs), oligomerizes, and translocates to the mitochondrion where it interacts with and activates MAVS. MAVS recruits downstream signaling molecules such as TBK1/IKKε and the IKKα/β/γ complex that subsequently activate transcription factors, including IRF3 and NF-κB. Upon translocation from the cytoplasm to the nucleus, these transcription factors drive the expression of type-I/-III IFNs and proinflammatory cytokines, which, once secreted, prompt autocrine and paracrine signaling in infected and bystander cells, respectively. Specifically, type-I/-III IFNs engage cognate IFN receptors that signal through the JAK–STAT axis to upregulate ISGs. Besides MDA5, the cGAS–STING pathway (via released mtDNA), as well as TLR3 and TLR7, are also implicated in SARS-CoV-2 sensing possibly in a cell-type-specific manner, though the mechanistic details require further investigation. These sensing pathways activate similar downstream kinases and transcription factors, leading to type-I/-III IFN gene expression. A prenylated OAS1 isoform, which anchors to the endoplasmic reticulum-derived double-membrane vesicles (DMVs) where SARS-CoV-2 replication takes place, restricts virus replication by activating RNase L. RIG-I exerts an IFN-independent restriction mechanism by competing with the SARS-CoV-2 polymerase for binding to the 3′-UTR of the viral genome (not depicted). Likewise, during IAV infection, RIG-I binds to the genomic RNA panhandle region associated with the IAV polymerase, which can impede viral replication in an IFN-independent manner (not illustrated). In many cell types (except plasmacytoid dendritic cells for example), IFN induction by IAV is primarily or exclusively dependent on RIG-I. Upon recognition of the IAV (sub)genomic panhandle structure, RIG-I undergoes conformational changes and PTMs such as activating K63-linked polyubiquitination in its CARDs and C-terminal domain (CTD) by TRIM25 and Riplet, respectively. RIG-I then activates an analogous signaling pathway as MDA5 to induce antiviral immunity. To evade immune surveillance, IAV uses the NS1 protein as the primary IFN antagonist. NS1 binds to TRIM25 and Riplet, thereby inhibiting the K63-linked polyubiquitination of RIG-I in the cytoplasm. NS1 also localizes to the nucleus where it blocks polyadenylation and nuclear export of cellular mRNAs via binding to the cellular cleavage and polyadenylation factor 30 (CPSF30). This host-shutoff strategy is believed to act in concert with another host-shutoff mechanism carried out by IAV PA-X protein, which selectively degrades host RNA polymerase II (Pol II) transcripts via its endonucleolytic activity. The IAV PB1–F2 protein binds to MAVS at the mitochondrion and suppresses MAVS activation by decreasing the mitochondrial membrane potential. Like IAV, SARS-CoV-2 targets critical PTMs of innate sensors and downstream signaling molecules to antagonize IFN responses. The PLpro activity of Nsp3 actively removes conjugated ISG15 from MDA5 and IRF3 to suppress their activation. Furthermore, extracellular secretion of free ISG15 prompted by PLpro’s de-ISGylating activity can exacerbate proinflammatory cytokine responses. Nsp5 cleaves and disables RIG-I and also induces MAVS degradation. Nsp1 plugs the mRNA entry tunnel of the 40S ribosomal subunit to shut off host-protein translation. Nsp14 and Nsp16 also reportedly disturb host translation and transcription processes, though the precise mechanisms are still unknown. Nsp14 and Nsp16 catalyze Cap-1 modification of viral RNA to mimic host mRNA and escape recognition by MDA5. Nsp15 of murine hepatitis virus and likely also SARS-CoV-2 cleaves and limits the accumulation of viral dsRNA to evade MDA5 sensing. Orf9b competes with the chaperone protein Hsp90 for binding to TOM70 and thereby impairs the recruitment of TBK1 and IRF3 (both associated with Hsp90) to the TOM70–MAVS complex. Orf6 interacts with the nuclear pore complex Nup98–Rae1 and impedes the nuclear import of IRF3 and STAT1/2. Orf3a, Orf7a/b, M, and N also reportedly dampen STAT1/2 and/or MAVS activation; the underlying mechanisms, however, require further investigation. SARS-CoV-2 proteins inhibiting IFN/ISG responses are depicted in pink. IAV proteins blocking innate immune signaling are illustrated in orange. ‘Ub’ indicates ubiquitin.

Candidate Homo sapiens genes, from OCR of the figure and alias matching: CTD, TRIM25, TBK1, IRF3, OAS1, TLR7, TLR3, ISG15, CGAS, STAT1, STAT2
